18-Oxooleate
KEGG compound C19617

Properties:
Formula: C18H32O3
Exact mass: 296.2351
Mol weight: 296.4449

Reactions:
18-Hydroxyoleate <=> 18-Oxooleate (R09455, EC 1.1.-.-)
18-Oxooleate <=> Octadec-9-ene-1,18-dioic-acid (R09458, EC 1.2.-.-)

Pathways:
Cutin, suberine and wax biosynthesis (map00073)

Cross-references:
PubChem: 135626105
ChEBI: 133357
